Pathway: menaquinone biosynthesis
Organism: Vibrio vulnificus (strain YJ016)

Class: Quinol/quinone metabolism

Member: 2-succinyl-5-enolpyruvyl-6-hydroxy-3-cyclohexene-1-carboxylate synthase, gene menD (VV1116), UniProt Q7MMF6, EC 2.2.1.9
  isochorismate + 2-oxoglutarate + H(+) = 5-enolpyruvoyl-6-hydroxy-2-succinyl-cyclohex-3-ene-1-carboxylate + CO2 [RHEA:25593]
  Cofactors: Mg(2+), Mn(2+), thiamine diphosphate
  Function: Catalyzes the thiamine diphosphate-dependent decarboxylation of 2-oxoglutarate and the subsequent addition of the resulting succinic semialdehyde-thiamine pyrophosphate anion to isochorismate to yield 2-succinyl-5-enolpyruvyl-6-hydroxy-3-cyclohexene-1-carboxylate (SEPHCHC).
  Evidence for the pathway: by sequence model

Sub-pathway: menaquinol from 1,4-dihydroxy-2-naphthoate
Step 2 of 2: Ubiquinone/menaquinone biosynthesis C-methyltransferase UbiE, gene ubiE (VV0177), UniProt Q7MQ33, EC 2.1.1.163, 2.1.1.201
  a 2-demethylmenaquinol + S-adenosyl-L-methionine = a menaquinol + S-adenosyl-L-homocysteine + H(+) [RHEA:42640]
  a 2-methoxy-6-(all-trans-polyprenyl)benzene-1,4-diol + S-adenosyl-L-methionine = a 5-methoxy-2-methyl-3-(all-trans-polyprenyl)benzene-1,4-diol + S-adenosyl-L-homocysteine + H(+) [RHEA:28286]
  Evidence for the pathway: by sequence model
